Vitamin B6 metabolism
KEGG reference pathway map00750
Class: Metabolism > Metabolism of cofactors and vitamins

[Pyridoxal phosphate biosynthesis, erythrose-4P => pyridoxal-P (module M00124)]
1. D-Erythrose 4-phosphate <=> 4-Phospho-D-erythronate. Reaction R01825: D-Erythrose 4-phosphate + NAD+ + H2O <=> 4-Phospho-D-erythronate + NADH + H+ [EC 1.2.1.72]. Catalysed by D-erythrose 4-phosphate dehydrogenase (epd, K03472). Genes: E. coli epd.
2. 4-Phospho-D-erythronate <=> 2-Oxo-3-hydroxy-4-phosphobutanoate. Reaction R04210: 4-Phospho-D-erythronate + NAD+ <=> 2-Oxo-3-hydroxy-4-phosphobutanoate + NADH + H+ [EC 1.1.1.290]. Catalysed by erythronate-4-phosphate dehydrogenase (pdxB, K03473). Genes: E. coli pdxB.
3. 2-Oxo-3-hydroxy-4-phosphobutanoate <=> O-Phospho-4-hydroxy-L-threonine. Reaction R05085: O-Phospho-4-hydroxy-L-threonine + 2-Oxoglutarate <=> 2-Oxo-3-hydroxy-4-phosphobutanoate + L-Glutamate [EC 2.6.1.52]. Catalysed by phosphoserine aminotransferase (serC, PSAT1, K00831). Genes: human PSAT1; budding yeast SER1; Arabidopsis AT2G17630, PSAT; E. coli serC.
4. O-Phospho-4-hydroxy-L-threonine => 2-Amino-3-oxo-4-phosphonooxybutyrate. Reaction R05681: O-Phospho-4-hydroxy-L-threonine + NAD+ <=> 2-Amino-3-oxo-4-phosphonooxybutyrate + NADH + H+ [EC 1.1.1.262]. Catalysed by 4-hydroxythreonine-4-phosphate dehydrogenase (pdxA, K00097). Genes: E. coli pdxA.
5. 2-Amino-3-oxo-4-phosphonooxybutyrate => 3-Amino-2-oxopropyl phosphate. Reaction R07406: 2-Amino-3-oxo-4-phosphonooxybutyrate <=> 3-Amino-2-oxopropyl phosphate + CO2 [EC 1.1.1.262]. Catalysed by 4-hydroxythreonine-4-phosphate dehydrogenase (pdxA, K00097). Genes: E. coli pdxA.
6. 3-Amino-2-oxopropyl phosphate => Pyridoxine phosphate. Reaction R05838: 3-Amino-2-oxopropyl phosphate + 1-Deoxy-D-xylulose 5-phosphate <=> Pyridoxine phosphate + Orthophosphate + 2 H2O [EC 2.6.99.2]. Catalysed by pyridoxine 5-phosphate synthase (pdxJ, K03474). Genes: E. coli pdxJ.
7. Pyridoxine phosphate => Pyridoxal phosphate. Reaction R00278: Pyridoxine phosphate + Oxygen <=> Hydrogen peroxide + Pyridoxal phosphate [EC 1.4.3.5]. Catalysed by pyridoxamine 5'-phosphate oxidase (pdxH, PNPO, K00275); pyridoxal 5'-phosphate synthase / NAD(P)H-hydrate epimerase (PPOX, K23998). Genes: human PNPO; budding yeast PDX3, YGR017W; Arabidopsis AT2G46580, PPOX; E. coli pdxH.

[Pyridoxal phosphate biosynthesis, R5P + glyceraldehyde-3P + glutamine => pyridoxal-P (module M00916)]
1. D-Ribose 5-phosphate + D-Glyceraldehyde 3-phosphate + L-Glutamine => Pyridoxal phosphate. Reaction R10089: D-Ribose 5-phosphate + D-Glyceraldehyde 3-phosphate + L-Glutamine <=> Pyridoxal phosphate + L-Glutamate + 3 H2O + Orthophosphate [EC 4.3.3.6]. Catalysed by pyridoxal 5'-phosphate synthase pdxS subunit (pdxS, pdx1, K06215); pyridoxal 5'-phosphate synthase pdxT subunit (pdxT, pdx2, K08681). Genes: budding yeast SNZ3, SNZ1, SNZ2, SNO3, SNO1, SNO2; Arabidopsis PDX1.1, PDX1.2, RSR4, PDX2.

[Further reactions]
* O-Phospho-4-hydroxy-L-threonine => 4-Hydroxy-L-threonine. Reaction R05086: O-Phospho-4-hydroxy-L-threonine + H2O <=> 4-Hydroxy-L-threonine + Orthophosphate [EC 4.2.3.1]. Catalysed by threonine synthase (thrC, K01733). Genes: budding yeast THR4; Arabidopsis AT1G72810, MTO2; E. coli thrC.
* 4-Hydroxy-L-threonine => Pyridoxine. Reaction R01913: Pyridoxine <=> 1-Deoxy-D-xylulose + 4-Hydroxy-L-threonine.
* Pyridoxine <=> Pyridoxal. Reaction R01708: Pyridoxine + NADP+ <=> Pyridoxal + NADPH + H+ [EC 1.1.1.65]. Catalysed by pyridoxine 4-dehydrogenase (K05275). Genes: budding yeast YPR127W; Arabidopsis PLR1; E. coli pdxI.
* Pyridoxal => Pyridoxal phosphate. Reaction R00174: ATP + Pyridoxal <=> ADP + Pyridoxal phosphate [EC 2.7.1.35]. Catalysed by pyridoxine kinase (pdxK, pdxY, K00868). Genes: human PDXK; budding yeast BUD16, BUD17; Arabidopsis SOS4; E. coli pdxY, pdxK.
* Pyridoxal phosphate => Pyridoxal. Reaction R00173: Pyridoxal phosphate + H2O <=> Pyridoxal + Orthophosphate [EC 3.1.3.74]. Catalysed by pyridoxal phosphatase (PDXP, K07758); pyridoxal phosphate phosphatase PHOSPHO2 (PHOSPHO2, K13248); pyridoxal phosphatase (ybhA, K28853); sugar-phosphatase / pyridoxal phosphatase (yigL, K28854). Genes: human PDXP, PHOSPHO2; Arabidopsis PEPC1, PS2, AT4G29530; E. coli ybhA, yigL.
* Pyridoxal <=> 4-Pyridoxolactone. Reaction R01707: Pyridoxal + NAD+ <=> 4-Pyridoxolactone + NADH + H+ [EC 1.1.1.107]. Catalysed by pyridoxal 4-dehydrogenase (pldh, K18609).
* 4-Pyridoxolactone => 4-Pyridoxate. Reaction R02992: 4-Pyridoxolactone + H2O <=> 4-Pyridoxate [EC 3.1.1.27]. Catalysed by 4-pyridoxolactonase (pdla, K18610).
* 4-Pyridoxate => 2-Methyl-3-hydroxy-5-formylpyridine-4-carboxylate. Reaction R02993: 4-Pyridoxate + Acceptor <=> 2-Methyl-3-hydroxy-5-formylpyridine-4-carboxylate + Reduced acceptor [EC 1.1.99.42]. Catalysed by 4-pyridoxate dehydrogenase (K18611).
* 2-Methyl-3-hydroxy-5-formylpyridine-4-carboxylate => 3-Hydroxy-2-methylpyridine-4,5-dicarboxylate. Reaction R04524: 3-Hydroxy-2-methylpyridine-4,5-dicarboxylate + NADH + H+ <=> 2-Methyl-3-hydroxy-5-formylpyridine-4-carboxylate + H2O + NAD+ [EC 1.2.1.100]. Catalysed by 5-formyl-3-hydroxy-2-methylpyridine 4-carboxylic acid 5-dehydrogenase (K18612).
* 3-Hydroxy-2-methylpyridine-4,5-dicarboxylate => 3-Hydroxy-2-methylpyridine-5-carboxylate. Reaction R03461: 3-Hydroxy-2-methylpyridine-4,5-dicarboxylate <=> 3-Hydroxy-2-methylpyridine-5-carboxylate + CO2 [EC 4.1.1.51]. Catalysed by 3-hydroxy-2-methylpyridine-4,5-dicarboxylate 4-decarboxylase (K18613).
* 3-Hydroxy-2-methylpyridine-5-carboxylate => 2-(Acetamidomethylene)succinate. Reaction R03385: 3-Hydroxy-2-methylpyridine-5-carboxylate + Oxygen + NADH + H+ <=> 2-(Acetamidomethylene)succinate + NAD+ [EC 1.14.13.242]. Catalysed by 2-methyl-3-hydroxypyridine 5-carboxylic acid dioxygenase (mhpco, K18071).
* 2-(Acetamidomethylene)succinate => Succinate semialdehyde. Reaction R01649: 2-(Acetamidomethylene)succinate + 2 H2O <=> Acetate + Succinate semialdehyde + Ammonia + CO2 [EC 3.5.1.29]. Catalysed by 2-(acetamidomethylene)succinate hydrolase (K18614).
* 3-Hydroxy-2-methylpyridine-5-carboxylate => 2-(Acetamidomethylene)succinate. Reaction R03386: 3-Hydroxy-2-methylpyridine-5-carboxylate + Oxygen + NADPH + H+ <=> 2-(Acetamidomethylene)succinate + NADP+ [EC 1.14.13.242]. Catalysed by 2-methyl-3-hydroxypyridine 5-carboxylic acid dioxygenase (mhpco, K18071).
* Pyridoxal => 4-Pyridoxate. Reaction R01709: Pyridoxal + Oxygen + H2O <=> 4-Pyridoxate + Hydrogen peroxide [EC 1.2.3.1, 1.2.3.8]. Catalysed by aldehyde oxidase (AOX, K00157). Genes: human AOX1.
* Pyridoxine <=> Pyridoxal. Reaction R01711: Pyridoxine + Oxygen <=> Pyridoxal + Hydrogen peroxide [EC 1.1.3.12, 1.4.3.5]. Catalysed by pyridoxamine 5'-phosphate oxidase (pdxH, PNPO, K00275); pyridoxine 4-oxidase (pno, K18607); pyridoxal 5'-phosphate synthase / NAD(P)H-hydrate epimerase (PPOX, K23998). Genes: human PNPO; budding yeast PDX3, YGR017W; Arabidopsis AT2G46580, PPOX; E. coli pdxH.
* Pyridoxine => Pyridoxine phosphate. Reaction R01909: ATP + Pyridoxine <=> ADP + Pyridoxine phosphate [EC 2.7.1.35]. Catalysed by pyridoxine kinase (pdxK, pdxY, K00868). Genes: human PDXK; budding yeast BUD16, BUD17; Arabidopsis SOS4; E. coli pdxY, pdxK.
* Pyridoxine phosphate => Pyridoxine. Reaction R01911: Pyridoxine + Orthophosphate <=> Pyridoxine phosphate + H2O [EC 3.1.3.74]. Catalysed by pyridoxal phosphatase (PDXP, K07758); pyridoxal phosphate phosphatase PHOSPHO2 (PHOSPHO2, K13248); sugar-phosphatase / pyridoxal phosphatase (yigL, K28854). Genes: human PDXP, PHOSPHO2; Arabidopsis PEPC1, PS2, AT4G29530; E. coli yigL.
* Pyridoxine <=> Isopyridoxal. Reaction R01910: Pyridoxine + Oxygen <=> Isopyridoxal + Hydrogen peroxide [EC 1.1.99.9]. Enzyme: pyridoxine 5-dehydrogenase.
* Isopyridoxal => 5-Pyridoxolactone. Reaction R05084: Isopyridoxal + NAD+ <=> 5-Pyridoxolactone + NADH + H+ [EC 1.1.1.416]. Enzyme: isopyridoxal dehydrogenase (5-pyridoxolactone-forming).
* 5-Pyridoxolactone => 3-Hydroxy-4-hydroxymethyl-2-methylpyridine-5-carboxylate. Reaction R04593: 3-Hydroxy-4-hydroxymethyl-2-methylpyridine-5-carboxylate <=> 5-Pyridoxolactone + H2O.
* 3-Hydroxy-4-hydroxymethyl-2-methylpyridine-5-carboxylate => 2-(Hydroxymethyl)-3-(acetamidomethylene)succinate. Reaction R04570: 3-Hydroxy-4-hydroxymethyl-2-methylpyridine-5-carboxylate + Oxygen + NADPH + H+ <=> 2-(Hydroxymethyl)-3-(acetamidomethylene)succinate + NADP+ [EC 1.14.13.241]. Enzyme: 5-pyridoxate monooxygenase.
* 2-(Hydroxymethyl)-3-(acetamidomethylene)succinate => 2-(Hydroxymethyl)-4-oxobutanoate. Reaction R04397: 2-(Hydroxymethyl)-3-(acetamidomethylene)succinate + 2 H2O <=> Acetate + 2-(Hydroxymethyl)-4-oxobutanoate + Ammonia + CO2 [EC 3.5.1.66]. Enzyme: 2-(hydroxymethyl)-3-(acetamidomethylene)succinate hydrolase.
* Isopyridoxal => 3-Hydroxy-4-hydroxymethyl-2-methylpyridine-5-carboxylate. Reaction R12265: Isopyridoxal + NAD+ + H2O <=> 3-Hydroxy-4-hydroxymethyl-2-methylpyridine-5-carboxylate + NADH + H+ [EC 1.2.1.102]. Enzyme: isopyridoxal dehydrogenase (5-pyridoxate-forming).
* Glycolaldehyde <=> Pyridoxine. Reaction R05840: Glycolaldehyde + 2-Oxobutanoate + Alanine <=> Pyridoxine.
* Pyridoxamine phosphate => Pyridoxal phosphate. Reaction R00277: Pyridoxamine phosphate + H2O + Oxygen <=> Pyridoxal phosphate + Ammonia + Hydrogen peroxide [EC 1.4.3.5]. Catalysed by pyridoxamine 5'-phosphate oxidase (pdxH, PNPO, K00275); pyridoxal 5'-phosphate synthase / NAD(P)H-hydrate epimerase (PPOX, K23998). Genes: human PNPO; budding yeast PDX3, YGR017W; Arabidopsis AT2G46580, PPOX; E. coli pdxH.
* Pyridoxamine phosphate <=> Pyridoxal phosphate. Reaction R01580: Pyridoxamine phosphate + 2-Oxoglutarate <=> Pyridoxal phosphate + D-Glutamate [EC 2.6.1.54]. Enzyme: pyridoxamine-phosphate transaminase.
* Pyridoxamine <=> Pyridoxal. Reaction R01710: Pyridoxamine + H2O + Oxygen <=> Pyridoxal + Ammonia + Hydrogen peroxide [EC 1.4.3.5]. Catalysed by pyridoxamine 5'-phosphate oxidase (pdxH, PNPO, K00275); pyridoxal 5'-phosphate synthase / NAD(P)H-hydrate epimerase (PPOX, K23998). Genes: human PNPO; budding yeast PDX3, YGR017W; Arabidopsis AT2G46580, PPOX; E. coli pdxH.
* Pyridoxamine <=> Pyridoxal. Reaction R01712: Pyridoxamine + Pyruvate <=> Pyridoxal + L-Alanine [EC 2.6.1.30]. Catalysed by pyridoxamine---pyruvate transaminase (ppaT, K18608).
* Pyridoxamine <=> Pyridoxal. Reaction R01713: Pyridoxamine + Oxaloacetate <=> Pyridoxal + L-Aspartate [EC 2.6.1.31]. Enzyme: pyridoxamine---oxaloacetate transaminase.
* Pyridoxamine => Pyridoxamine phosphate. Reaction R02493: ATP + Pyridoxamine <=> ADP + Pyridoxamine phosphate [EC 2.7.1.35]. Catalysed by pyridoxine kinase (pdxK, pdxY, K00868). Genes: human PDXK; budding yeast BUD16, BUD17; Arabidopsis SOS4; E. coli pdxY, pdxK.
* Pyridoxamine phosphate => Pyridoxamine. Reaction R02494: Pyridoxamine + Orthophosphate <=> Pyridoxamine phosphate + H2O [EC 3.1.3.74]. Catalysed by pyridoxal phosphatase (PDXP, K07758); pyridoxal phosphate phosphatase PHOSPHO2 (PHOSPHO2, K13248). Genes: human PDXP, PHOSPHO2; Arabidopsis PEPC1, PS2, AT4G29530.
* Pyridoxamine <=> Pyridoxal. Reaction R05839: Pyridoxamine + 2-Oxoglutarate <=> Pyridoxal + D-Glutamate [EC 2.6.1.54]. Enzyme: pyridoxamine-phosphate transaminase.

[Modules]
* Pyridoxal phosphate biosynthesis, erythrose-4P => pyridoxal-P (M00124)
* Pyridoxal phosphate biosynthesis, R5P + glyceraldehyde-3P + glutamine => pyridoxal-P (M00916)

[Related pathways]
* Glycolysis / Gluconeogenesis (map00010)
* Pentose phosphate pathway (map00030)
* Glyoxylate and dicarboxylate metabolism (map00630)
* Butanoate metabolism (map00650)
* Thiamine metabolism (map00730)

[Cross-references]
* GO: 0042816

[References]
* Tazoe M et al. Biosynthesis of vitamin B(6) in rhizobium. J Biol Chem 275:11300-5 (2000) doi:10.1074/jbc.275.15.11300
* Yang Y et al. Involvement of the gapA- and epd (gapB)-encoded dehydrogenases in pyridoxal 5'-phosphate coenzyme biosynthesis in Escherichia coli K-12. J Bacteriol 180:4294-9 (1998) PMID:9696782
* Yeh JI et al. Multistate binding in pyridoxine 5'-phosphate synthase: 1.96 A crystal structure in complex with 1-deoxy-D-xylulose phosphate. Biochemistry 41:11649-57 (2002) doi:10.1021/bi026292t
* Laber B et al. Vitamin B6 biosynthesis: formation of pyridoxine 5'-phosphate from 4-(phosphohydroxy)-L-threonine and 1-deoxy-D-xylulose-5-phosphate by PdxA and PdxJ protein. FEBS Lett 449:45-8 (1999) doi:10.1016/S0014-5793(99)00393-2
* Tambasco-Studart M et al. Vitamin B6 biosynthesis in higher plants. Proc Natl Acad Sci U S A 102:13687-92 (2005) doi:10.1073/pnas.0506228102
* Nagase T et al. The mll6786 gene encodes a repressor protein controlling the degradation pathway for vitamin B6 in Mesorhizobium loti. FEMS Microbiol Lett 329:116-22 (2012) doi:10.1111/j.1574-6968.2012.02510.x
* PubMed ids linked to this entry: 10225425, 10753941, 12269807, 16157873, 22276911, 9696782
